Piketoprofen
KEGG drug group DG01250

Class:
- Anti-inflammatory
- DG01504  Nonsteroidal anti-inflammatory drug (NSAID)
- DG01908  Anti-inflammatory drug, propionic acid derivative

Members:
- D08374  Piketoprofen (INN)
- D08375  Piketoprofen hydrochloride

Comment:
- ATC code: M02AA28
